Methane
Ovis aries, Comparative Toxicogenomics Database, MeSH D008697

Effects on cell and tissue processes:
- [3-nitrooxypropanol results in decreased methanogenesis] which results in decreased abundance of Methane, in Stomach, Ruminant (PMID 24731636)
- [ethyl-3-nitrooxy propionate results in decreased methanogenesis] which results in decreased abundance of Methane, in Stomach, Ruminant (PMID 24731636)
